STK11IP: innate immunity interactions
Curated in InnateDB. Organism: Homo sapiens.

- Complex of 3 interactors (physical association). anti tag coimmunoprecipitation, epithelial cell, embryonic kidney cell line, PMID 21903422
- Complex of 8 interactors (physical association). anti tag coimmunoprecipitation, epithelial cell, embryonic kidney cell line, PMID 21903422